# Dipyridamole (JP18/USP/INN)
KEGG drug D00302
Also called: Persantine (TN)

[Properties]
Formula: C24H40N8O4
Exact mass: 504.3173
Mol weight: 504.63

[Efficacy]
Vasodilator (coronary), Platelet aggregation inhibitor, Phosphodiesterase inhibitor

[Targets]
PDE5
PDE4A

[Pathways of the targets]
cGMP-PKG signaling pathway (hsa04022)
cAMP signaling pathway (hsa04024)

[Class]
Cardiovascular agent
DG01509  Phosphodiesterase V inhibitor
Blood modifier agent
DG01950  Antithrombotic agent
DG01712  Antiplatelet agent

[Classification]
Anatomical Therapeutic Chemical (ATC) classification > B BLOOD AND BLOOD FORMING ORGANS > B01 ANTITHROMBOTIC AGENTS > B01A ANTITHROMBOTIC AGENTS > B01AC Platelet aggregation inhibitors excl. heparin > B01AC07 Dipyridamole
USP drug classification > Blood Products and Modifiers > Platelet Modifying Agents > Platelet Modifying Agents, Other > Dipyridamole
Therapeutic category of drugs in Japan > 2  Agents affecting individual organs > 21  Cardiovascular agents > 217  Vasodilators > 2171  Coronary dilators
Drug groups > Cardiovascular agent > DG01509  Phosphodiesterase V inhibitor
Drug groups > Blood modifier agent > DG01950  Antithrombotic agent > DG01712  Antiplatelet agent
Target-based classification of drugs > Enzymes > Hydrolases (EC3) > Phosphodiesterases > PDE4A
Target-based classification of drugs > Enzymes > Hydrolases (EC3) > Phosphodiesterases > PDE5
Drugs listed in the Japanese Pharmacopoeia > Chemicals

[Comment]
Pyrimido-pyrimidine derivative
Therapeutic category: 2171
ATC code: B01AC07
Product: D00302<JP/US>
Product (mixture): D11615<US>

[Cross-references]
CAS: 58-32-2
PubChem: 7847368
PDB-CCD: H9F[PDBj]
LigandBox: D00302
NIKKAJI: J8.585E
